MNXR125784: L-carnitine hydro-lyase [4-(trimethylammonio)but-2-enoate-forming]

Reaction: (R)-carnitine (MNXM1105737) = crotonobetaine (MNXM730039) + H2O (WATER)
Mass and charge balanced.
Compounds:
- (R)-carnitine (MNXM1105737; chebi:16347), C7H15NO3, charge 0, SMILES C[N+](C)(C)C[C@H](O)CC(=O)[O-]
- crotonobetaine (MNXM730039; chebi:17237), C7H13NO2, charge 0, SMILES C[N+](C)(C)C/C=C/C(=O)[O-]
- H2O (WATER; mnx:WATER), H2O, charge 0, SMILES [H]O[H]
EC numbers: 4.2.1.89 (Transferred entry: 2.8.3.21 and 4.2.1.149)

The same reaction in each source database:
- ModelSEED rxn01410 (L-carnitine hydro-lyase [4-(trimethylammonio)but-2-enoate-forming]; L-Carnitine hydro-lyase; L-carnitine hydro-lyase; R01925; carnitine dehydratase): Carnitine = H2O + 4-(Trimethylammonio)but-2-enoate
